Relations of Homo sapiens DHRS9 in HumanCyc, through Pathway Commons
Pathway Commons derived these pairs by rule from the database's reactions. Any PMIDs belong to those reactions, and may not test the pair.

DHRS9 catalyses a step that follows the step catalysed by ABCA4 [PMID 12618084]; ACOT8; SRD5A1 [PMID 2339109, 11294878]; SRD5A2 [PMID 11294878].
DHRS9 catalyses a step that precedes the step catalysed by RBP4 [PMID 2444024, 12618084].
DHRS9 controls consumption of 17beta-hydroxy-5alpha-androstan-3-one [PMID 11294878]; brexanolone [PMID 11294878]; cholate; choloyl-CoA(4-).
DHRS9 controls production of 3-oxocholoyl-CoA(4-); 5alpha-androstane-3alpha,17beta-diol [PMID 11294878]; 5alpha-pregnane-3,20-dione [PMID 11294878]; 7alpha,12alpha-dihydroxy-3-oxo-5beta-cholan-24-oate.